A compound

Properties:
  Formula: C14H24NO11R

Reactions:
  UDP-N-acetyl-alpha-D-glucosamine + this compound <=> UDP + beta-D-Galactosyl-1,3-(N-acetyl-beta-D-glucosaminyl-1,6)-N-acetyl-D-galactosaminyl-R (R04575, EC 2.4.1.102)
  CMP-N-acetylneuraminate + this compound <=> CMP + alpha-N-Acetylneuraminyl-2,3-beta-D-galactosyl-1,3-N-acetyl-alpha-D-galactosaminyl-R (R04590, EC 2.4.3.4)

Pathways:
  Mucin type O-glycan biosynthesis (map00512)
  Metabolic pathways (map01100)

Name of this compound: beta-D-Galactosyl-1,3-N-acetyl-alpha-D-galactosaminyl-R
KEGG compound C04750
Also called: beta-D-Galactosyl-1,3-N-acetyl-D-galactosaminyl-R; Glycoprotein D-galactosyl-1,3-N-acetyl-D-galactosamine; beta-D-Galactosyl-(1->3)-N-acetyl-alpha-D-galactosaminyl-R

Comment:
  Generic compound in reaction hierarchy
  Same as: G00024

Cross-references:
  PubChem: 7320
